GSTP1 (Homo sapiens): relations recorded in Comparative Toxicogenomics Database
Pathway Commons computed the links between genes from records about chemicals. Many just mean that two genes share a chemical or a treatment in the cited papers.

GSTP1 catalyses a step that follows the step catalysed by ABCC1 [PMID 7826396, 8886613, 9877184, 12485947, 12504668, 15498506 and 3 more]; ABCC2 [PMID 21504230, 31348918]; ABCG2 [PMID 7826396, 8886613, 9877184, 20332504]; AKR1C3 [PMID 15231573, 21910479]; AKR7A2 [PMID 7826396, 8886613, 9877184, 15231573, 21910479, 22001351]; ALB [PMID 11961005, 15231573]; ALOX5 [PMID 10698703, 15231573]; AOC3 [PMID 15231573, 16081681]; APP [PMID 12192006, 15231573, 24276282]; ATP7A [PMID 15231573, 29058724]; ATP7B [PMID 7826396, 8886613, 9877184, 24368744]; BMI1 [PMID 7826396, 8886613, 9877184, 21445297]; CAT [PMID 7491977, 9825118, 11297530, 11641398, 15231573, 18930813 and 7 more]; CSF2 [PMID 15231573, 37871686]; CXCL8 [PMID 7826396, 8886613, 9877184, 28238931]; CYP1A1 [PMID 7826396, 8886613, 9877184, 11196146, 15231573, 16167840 and 5 more]; CYP1A2 [PMID 7826396, 8886613, 9877184, 11196146, 15231573, 16167840 and 7 more]; CYP1B1 [PMID 11196146, 17279779, 28478157, 31629065]; CYP2A13 [PMID 28478157, 31629065]; CYP2A6 [PMID 28478157, 31629065]; CYP2B6 [PMID 28478157, 31629065]; CYP2C18 [PMID 28478157, 31629065]; CYP2C19 [PMID 7826396, 8886613, 9877184, 11196146, 17279779, 28478157 and 2 more]; CYP2C8 [PMID 15155557, 17286541, 28478157, 31629065]; CYP2C9 [PMID 12401345, 15155557, 15231573, 24104198, 24246759, 24552538 and 5 more].
GSTP1 catalyses a step that follows the step catalysed by CYP2D6 [PMID 7826396, 8886613, 9877184, 15231573, 24246759, 24552538 and 4 more]; CYP2E1 [PMID 2049229, 3395122, 3584929, 6713598, 7826396, 8354023 and 12 more]; CYP3A4 [PMID 7826396, 8886613, 9877184, 15231573, 24246759, 25061110 and 5 more]; CYP3A5 [PMID 7826396, 8886613, 9877184, 26302866, 28478157, 31629065]; CYP3A7 [PMID 28478157, 31629065]; CYP4A11 [PMID 15231573, 25061110]; DCXR [PMID 15231573, 28595002]; EPO [PMID 7826396, 8886613, 9877184, 22013135]; GCLC [PMID 7826396, 8886613, 9877184, 12504668, 17724089, 18556457 and 2 more]; GCLM [PMID 7826396, 8886613, 9877184, 17724089, 32715377]; GPX1 [PMID 8824885, 15231573]; GSK3B [PMID 7826396, 8886613, 9877184, 25246272]; GSTA1 [PMID 7826396, 8886613, 9877184, 16890185]; GSTM1 [PMID 7826396, 8886613, 9877184, 21925487, 25420021]; HMOX1 [PMID 7826396, 8886613, 9877184, 15602829]; HTN3 [PMID 15231573, 18975018]; IAPP [PMID 15231573, 23793354]; IFNG [PMID 15231573, 24518246]; IGF1 [PMID 15231573, 22843358]; IL13 [PMID 15231573, 24518246]; IL1B [PMID 7826396, 8886613, 9877184, 10802230, 15231573]; INS [PMID 7826396, 8886613, 9877184, 15231573, 22031853, 26739624]; KLF4 [PMID 7826396, 8886613, 9877184, 21833590]; MPO [PMID 7826396, 8886613, 9877184, 31288001]; MYC [PMID 7826396, 8886613, 9877184, 12226097].
GSTP1 catalyses a step that follows the step catalysed by NFE2L2 [PMID 7826396, 8886613, 9877184, 11287661, 19608619, 20124447 and 5 more]; NNMT [PMID 7826396, 8886613, 9877184, 31909875]; NQO1 [PMID 7826396, 8886613, 9343371, 9877184, 15044633, 15231573 and 2 more]; PARK7 [PMID 7826396, 8886613, 9877184, 18331584]; PDGFRB [PMID 7826396, 8886613, 9877184, 29857117]; PON1 [PMID 7826396, 8886613, 9877184, 20079818]; PON3 [PMID 7826396, 8886613, 9877184, 20079818]; POR [PMID 15231573, 20561902, 21215309, 25061110, 27558805, 29058724]; PRDX1 [PMID 15231573]; PRKCD [PMID 15231573, 25523949]; PRNP [PMID 15231573, 17112476]; PTMA [PMID 7826396, 8886613, 9877184, 19442654]; RFK [PMID 7826396, 8886613, 9877184, 21308351]; SIRT6 [PMID 15231573, 36356655]; SLC39A2 [PMID 7826396, 8886613, 9877184, 18385089]; SLC45A4 [PMID 15231573, 29058724]; SLCO1B1 [PMID 7826396, 8886613, 9877184, 16479312, 21504230, 23564645]; SLCO1B3 [PMID 17369605, 21504230, 25456266, 26134461]; SNCA [PMID 7826396, 8886613, 9877184, 15231573, 27026137, 27424009]; SOD1 [PMID 807573, 1904126, 3457020, 3532102, 5389100, 7021796 and 9 more]; SOD2 [PMID 7826396, 8886613, 9877184, 10464329, 11297530, 12538496 and 9 more]; TGFB1 [PMID 7826396, 8886613, 9877184, 11260395, 14732287, 34769192]; TNF [PMID 7534305, 7826396, 8886613, 9374527, 9535218, 9877184 and 7 more]; TP53 [PMID 7826396, 8886613, 9877184, 12967322]; TYR [PMID 7826396, 8886613, 9877184, 20685355].
GSTP1 catalyses a step that follows the step catalysed by VEGFA [PMID 15231573, 31162603].
GSTP1 catalyses a step that precedes the step catalysed by CYP2C9 [PMID 12401345, 15155557, 24104198, 24246759, 25084468, 29555536 and 2 more]; CYP2D6 [PMID 24246759]; MPO [PMID 24246759]; NQO2 [PMID 24246759, 29281794].
GSTP1 changes the state of ABCC3 [PMID 22552776, 29411558]; AHR [PMID 18180859, 22228263, 24117884, 29724254, 30477822, 32376357]; ALB [PMID 9353694, 24246759, 36442613]; ANP32B [PMID 20672371, 20933509]; APP [PMID 12182891, 18560528, 19515364, 21967774, 25673500]; AR [PMID 12970580, 22228263, 24117884, 24246759, 24555532, 29777833 and 1 more]; AREG [PMID 22228263, 22820758, 23159501, 23548138, 24117884, 30477822]; ATF6 [PMID 19675143, 20554909, 22228263, 24117884, 30477822]; BAK1 [PMID 22228263, 24117884, 28189646, 30477822]; BCL2L1 [PMID 22228263, 24117884, 28189646, 30477822]; BID [PMID 12576300, 14609740, 15489888, 17265450, 18339423, 19732952 and 7 more]; CASP1 [PMID 22228263, 24117884, 28814068, 30477822, 30878009, 31313453 and 4 more]; CASP3 [PMID 14609740, 16388830, 16946128, 18560528, 19515364, 20554909 and 25 more]; CASP9 [PMID 18560528, 19515364, 19675143, 20672371, 20933509, 21967774 and 8 more]; CCL2 [PMID 10359894, 10919993, 17618502, 20026096, 20801209, 21652769 and 8 more]; CCL5 [PMID 10359894, 10919993, 22228263, 24117884, 30477822, 32487172]; CDKN2A [PMID 22228263, 24117884, 30477822, 31551408]; CRP [PMID 19675143, 22228263, 24117884, 24246759, 27313093, 30477822]; CSF2 [PMID 8398164, 10051702, 10645887, 11694458, 17618502, 19460412 and 10 more]; CSF3 [PMID 20026096, 22228263, 24117884, 30477822]; CXCL1 [PMID 22228263, 23638009, 24117884, 25219656, 27377055, 28555929 and 2 more]; CXCL8 [PMID 8398164, 8584542, 10051702, 10359894, 10919993, 15744755 and 40 more]; CYCS [PMID 18191430, 24246759]; CYP1A1 [PMID 18180859, 22228263, 24117884, 29724254, 30477822, 32376357]; CYP2C9 [PMID 15039296, 24246759].
GSTP1 changes the state of DNMT1 [PMID 22228263, 24117884, 30477822, 31551408]; DNMT3B [PMID 22228263, 24117884, 30477822, 31551408]; EP300 [PMID 17395887, 22228263, 24117884, 30477822]; EREG [PMID 22228263, 24117884, 29703138, 30477822]; ESR1 [PMID 15253042, 22228263, 24117884, 30477822]; EZH2 [PMID 22228263, 24117884, 30477822, 31551408]; FAS [PMID 16039944, 18560528, 19515364, 21967774]; FGF2 [PMID 22228263, 24117884, 30477822, 31026735]; GOT1 [PMID 24246759, 36442613]; GPT [PMID 24246759, 36442613]; HMOX1 [PMID 17244614, 18560528, 19515364, 21967774]; HPGD [PMID 24246759, 25526675]; HPRT1 [PMID 7728948, 11196146, 12893075]; HSF1 [PMID 17244614, 18560528, 19515364, 21967774]; HSPA1A [PMID 17244614, 18560528, 19515364, 19675143, 21967774, 22228263 and 2 more]; IFNG [PMID 19159656, 22228263, 24117884, 28253935, 29202419, 30477822 and 1 more]; IL10 [PMID 17618502, 22228263, 23638009, 24117884, 24246759, 26588473 and 3 more]; IL13 [PMID 22228263, 24117884, 30477822, 32725971, 36549504]; IL17A [PMID 22228263, 24117884, 30477822, 31086988, 35670047]; IL18 [PMID 17630318, 22228263, 24117884, 30477822]; IL1A [PMID 21818627, 22228263, 23962744, 24117884, 28341207, 29103985 and 1 more]; IL1B [PMID 15744755, 17618502, 18406506, 18560528, 18700232, 19515364 and 23 more]; IL1RN [PMID 9491209, 24246759]; IL2 [PMID 24246759, 29777833]; IL24 [PMID 22228263, 24117884, 29703138, 30477822].
GSTP1 changes the state of IL4 [PMID 19159656, 22228263, 23618096, 24117884, 24246759, 29777833 and 1 more]; IL5 [PMID 15663561, 22228263, 24117884, 24246759, 26588473, 30477822 and 1 more]; IL6 [PMID 8584542, 11216681, 15744755, 17301066, 17450221, 17618502 and 47 more]; IL7 [PMID 20026096, 22228263, 24117884, 30477822]; KDM2A [PMID 22228263, 24117884, 30477822, 31551408]; LYZ [PMID 22228263, 24117884, 30477822, 31301536]; MAPK1 [PMID 21787653]; MAPK3 [PMID 21787653]; MME [PMID 18560528, 19515364, 21967774, 25673500]; MMP1 [PMID 19337515, 22228263, 24117884, 29731195, 30477822]; MMP2 [PMID 22228263, 24117884, 26179980, 29559844, 30477822]; MMP9 [PMID 22228263, 24117884, 29716632, 30477822, 35247514]; MUC5AC [PMID 22228263, 24117884, 29787794, 30477822]; NAT1 [PMID 18560528, 19515364, 20591428, 21967774]; NFKB1 [PMID 15489888, 16890772, 22228263, 24117884, 24246759, 30477822]; NOTCH1 [PMID 22228263, 24117884, 30477822, 33159583]; NR3C1 [PMID 24246759, 29777833]; PARK7 [PMID 18560528, 19515364, 21967774, 23792957]; PARP1 [PMID 18339423, 18560528, 19515364, 19732952, 20672371, 20933509 and 8 more]; PDGFB [PMID 22228263, 24117884, 28189646, 30477822]; PTGS2 [PMID 17395887, 22228263, 24117884, 30477822]; PTK2 [PMID 12826271, 14599462, 14609740, 16388830, 16823075, 16946128 and 22 more]; RELA [PMID 15489888, 16890772, 21665565, 22228263, 24117884, 24246759 and 1 more]; S100B [PMID 18560528, 19515364, 21967774, 30076900]; SELENOP [PMID 16451871, 18560528, 19515364, 21967774].
GSTP1 changes the state of SLC22A4 [PMID 18560528, 19515364, 21967774, 25490951]; TET1 [PMID 22228263, 24117884, 30477822, 31551408]; TF [PMID 10798623, 18560528, 19515364, 21967774]; TGFA [PMID 22228263, 22820758, 24117884, 24555532, 30477822]; TGFB1 [PMID 11216681, 15744755, 22228263, 24117884, 30477822]; TIMP1 [PMID 22228263, 24117884, 29716632, 30477822, 31743964]; TNF [PMID 8398164, 8886760, 9363475, 10919993, 15613243, 15744755 and 38 more]; TSLP [PMID 18049884, 22228263, 24117884, 30477822, 31743964]; TXN [PMID 18321861, 18560528, 19515364, 21967774]; VEGFA [PMID 17630318, 22228263, 24117884, 29703138, 30477822, 31026735].
GSTP1 controls consumption of 1,2-Dibromo-3-chloropropane [PMID 8242859]; 1-chloro-2,4-dinitrobenzene [PMID 2619714, 3592675, 8182750, 8203914, 8331657, 8431482 and 21 more]; 4'-hydroxydiclofenac [PMID 24552538]; N-acetyl-1,4-benzoquinone imine [PMID 8182750, 8203914, 8331657, 8431482, 9551553, 9839448 and 17 more]; N-hydroxy-PhIP [PMID 11196146]; PhIP [PMID 11196146]; Thiotepa [PMID 10334868]; Tris(2,3-dibromopropyl) phosphate [PMID 8242859]; acrolein [PMID 10799737, 19696094]; allyl isothiocyanate [PMID 7826396]; benzene [PMID 15226677, 17885617]; benzo[a]pyrene [PMID 15298956]; benzo[c]phenanthrene [PMID 9850062]; benzyl isothiocyanate [PMID 7826396, 15355982]; busulfan [PMID 8886613]; chlorambucil [PMID 11071881]; clozapine [PMID 20849150, 24185126]; crotonaldehyde [PMID 10799737]; cumene hydroperoxide [PMID 2747627]; diclofenac [PMID 24185126, 24246759]; etacrynic acid [PMID 12781783]; glutathione [PMID 7826396, 8886613, 9877184]; hydrogen peroxide [PMID 807573, 3457020, 8428933, 15231573, 16401067, 18358825 and 2 more]; isotretinoin [PMID 9806904]; mefenamic acid [PMID 25372302].
GSTP1 controls consumption of methylmercury compound [PMID 18560528]; microcystin RR [PMID 23538035]; microcystin-LR [PMID 21504230]; monobromobimane [PMID 15355982]; nevirapine [PMID 27989146]; phenethyl isothiocyanate [PMID 7826396]; polycyclic arene [PMID 15122594, 15917149]; sulforaphane [PMID 7826396]; toluene 2,4-diisocyanate [PMID 20032816].
GSTP1 controls expression of CRP [PMID 23484121].
GSTP1 controls production of 4'-hydroxydiclofenac [PMID 24246759]; 5-hydroxydiclofenac [PMID 24246759]; Mercury [PMID 18560528, 19515364, 21967774]; busulfan [PMID 20672371]; diclofenac [PMID 24246759]; nitrogen dioxide [PMID 29624745]; sulfur dioxide [PMID 22228263].
GSTP1 has its expression controlled by BMP4 [PMID 34480604]; EGF [PMID 34480604]; FGF1 [PMID 34480604]; FGF2 [PMID 34480604]; FGF9 [PMID 34480604]; HGF [PMID 34480604]; INHBA [PMID 34480604]; NFE2L2 [PMID 26577515]; NOG [PMID 27188386]; PTGS2 [PMID 18089846]; TET1 [PMID 33388378]; TET2 [PMID 33388378]; TNF; WNT3A [PMID 34480604].
GSTP1 has its state changed by ABCB1 [PMID 14623254, 15861398]; ABCG2 [PMID 14623254, 19232821]; AKR1B1 [PMID 14623254, 37257577]; ALDH2 [PMID 9463521, 18232660, 25263579]; APP [PMID 9463521, 17964426, 18232660]; AQP7 [PMID 11972053, 32406909]; AQP9 [PMID 11972053, 19341753, 32406909]; AS3MT [PMID 28537708, 32406909]; BGN [PMID 9463521, 18232660, 35234341]; CP [PMID 9463521, 12572680, 18232660]; CTSL [PMID 23968587, 32406909]; CYP1A1 [PMID 21639118, 32198085]; CYP1A2 [PMID 12401345, 15155557, 17097115, 19135037, 21639118, 21915887 and 7 more]; CYP2C19 [PMID 9463521, 30500380]; CYP2C8 [PMID 15915352, 28562019]; CYP3A4 [PMID 9463521, 12606595, 15915352, 28562019, 30500380]; FLOT1 [PMID 22669515, 25895662]; FLOT2 [PMID 22669515, 25895662]; GSTO1 [PMID 16930657, 32406909]; MPO [PMID 9463521, 26262998]; OGA; OTUB1 [PMID 9463521, 18232660, 35234341]; PNP [PMID 12928150, 19248796, 32406909]; PRKCA [PMID 15604283, 29520271]; SLC22A4 [PMID 14623254, 37453608].
GSTP1 has its state changed by SLC22A5 [PMID 14623254, 37453608]; SLC29A4 [PMID 14623254, 37453608]; SLC7A11 [PMID 9463521, 18232660, 35234341]; SLC9A1 [PMID 14623254]; SLCO1B1 [PMID 15300575, 16479312, 16534140, 32406909]; SLCO1B3 [PMID 15300575, 16534140]; SMOX [PMID 9463521, 23707493]; TET1 [PMID 33388378]; TET2 [PMID 33388378].
GSTP1 is affected by (+)-artemisinin [PMID 11807801]; (-)-epigallocatechin 3-gallate [PMID 18851785]; 1,2-dichlorobenzene [PMID 18409811]; 1,4-phenylenediamine [PMID 19469519]; 1-chloro-2,4-dinitrobenzene [PMID 37031912]; 17beta-estradiol [PMID 17982697, 23769903, 30248606, 31119341, 32145629]; 2,2',5,5'-tetrachlorobiphenyl [PMID 21703328]; 2,3,7,8-tetrachlorodibenzodioxine [PMID 15034205, 15056799, 15716485, 19542225, 23669205, 26290441 and 1 more]; 2,5-dimethyl-p-phenylenediamine; 2-(2-amino-3-methoxyphenyl)chromen-4-one [PMID 19396019]; 2-allylphenol [PMID 8620581]; 2-hexenal; 2-phenylpropanal [PMID 11368548]; 2-tert-butylhydroquinone [PMID 15533597, 17961207, 31858786]; 3-phenoxybenzoic acid; 4,4'-sulfonyldiphenol [PMID 31945527, 34186270]; 4-Propylphenol [PMID 8620581]; 4-hydroxynon-2-enal; 5-aza-2'-deoxycytidine [PMID 16613325, 17891453, 18174752, 18676679, 19396019, 19444856 and 1 more]; 5-fluorouracil [PMID 15205334, 15737843]; Acridine Orange [PMID 16814760]; Arsenic [PMID 29247444]; Arsenic Trioxide [PMID 16613325, 17961207]; Aurothioglucose [PMID 23769903]; Bardoxolone methyl [PMID 34480604].
GSTP1 is affected by Bisphenol B [PMID 34186270]; Bucillamine [PMID 19800902]; CHIR 99021 [PMID 34480604]; Clasto-Lactacystin beta-lactone [PMID 15863507]; Copper [PMID 30911355]; Diallyl sulfide [PMID 17937621, 19695238]; Eicosapentaenoic Acid [PMID 22830632]; FR900359 [PMID 37730182]; Flavonoids analog [PMID 15465739]; Fluocinonide [PMID 23769903]; Itraconazole [PMID 23769903]; L-ascorbic acid [PMID 33388378, 34480604]; LY294002 [PMID 25271104, 26577515]; MK 571 [PMID 15999103]; Meclizine [PMID 23769903]; Mitotane [PMID 23769903]; N-benzyloxycarbonyl-L-leucyl-L-leucyl-L-leucinal [PMID 15863507]; Nisoldipine [PMID 23769903]; O-methyleugenol [PMID 8620581]; Phenoxybenzamine [PMID 23769903]; Platinum [PMID 16814760]; Pyrantel pamoate [PMID 23769903]; Resveratrol [PMID 12002526, 21289251, 23750556, 32070777]; S-butyl-DL-homocysteine (S,R)-sulfoximine [PMID 19330882]; S-hexylglutathione [PMID 8678907].
GSTP1 is affected by SB 203580 [PMID 22197970]; Selenium [PMID 19244175]; Tanshinone I [PMID 21165580]; Testosterone propionate [PMID 23769903]; Thonningianin A [PMID 15234070]; Tiopronin [PMID 19800902]; Vitamin E [PMID 19244175]; XAV939 [PMID 34480604]; acetic acid [PMID 35750087]; aclacinomycin A [PMID 14623254]; acrolein; aflatoxin B1 [PMID 15808399]; all-trans-retinoic acid [PMID 16140955, 16882163, 33167477]; all-trans-retinol [PMID 23769903]; alpha-methyl-L-dopa [PMID 8131222]; alpha-naphthoflavone [PMID 18762178]; amide [PMID 23063670]; amitriptyline [PMID 15094841]; amphotericin B [PMID 23769903]; anthracene-1,8,9-triol [PMID 23769903]; aristolochic acid A [PMID 33212167]; arotinoid acid [PMID 34480604]; arsenite(3-) [PMID 32406909]; artesunate [PMID 19513562]; atovaquone [PMID 23769903].
GSTP1 is affected by avobenzone [PMID 23769903]; benzene [PMID 18952161]; benzo[a]pyrene [PMID 9395218, 14625279, 15034205, 15894712, 18952161, 20382262 and 7 more]; benzyl isothiocyanate [PMID 9794803, 17937621, 29667773]; beta-lapachone [PMID 15313406]; beta-naphthoflavone [PMID 9794803, 23063670]; bilirubin IXalpha [PMID 20196124]; bisphenol A [PMID 27208089, 28505145, 31610501, 32466334, 34186270]; bromindione [PMID 23769903]; bufalin [PMID 23091618]; butyric acid [PMID 30439556]; cadmium atom [PMID 22562489, 28212397, 33040242]; cadmium dichloride [PMID 21699967, 24527689]; camptothecin [PMID 15500952]; cannabidiol [PMID 31518892]; capsaicin [PMID 15313406]; captafol [PMID 8678907]; captan [PMID 8678907]; carbamazepine-10,11-epoxide; carnosic acid [PMID 25271104, 26577515]; celecoxib [PMID 18089846]; cerium trichloride [PMID 28954213]; chelator [PMID 30911355]; chlorambucil; chloramphenicol palmitate [PMID 23769903].
GSTP1 is affected by chlorobenzene [PMID 19800902]; chlorophyllide [PMID 23769903]; chloropicrin [PMID 26352163]; chlorotrianisene [PMID 23769903]; chlortetracycline [PMID 23769903]; cimetidine [PMID 22733800]; cinnamaldehyde; cisplatin [PMID 15737843, 27392435]; clofazimine [PMID 23769903]; clomipramine [PMID 15094841]; clotrimazole [PMID 23769903]; clozapine [PMID 21639118]; cobamamide [PMID 23769903]; cortisol [PMID 34480604]; crocidolite asbestos [PMID 29523930]; crotonaldehyde; crystal violet [PMID 23769903]; cumene [PMID 18409811]; curcumin [PMID 14555224, 14742295, 15999103, 16101141, 17449203, 18299980 and 2 more]; cycloprothrin; decabromodiphenyl ether [PMID 34571075, 35266255]; deoxycholic acid; diallyl trisulfide [PMID 16344271]; diclofenac [PMID 27183920]; dienestrol [PMID 23769903].
GSTP1 is affected by diethylstilbestrol [PMID 23769903]; dimethyl sulfoxide [PMID 35750087]; dinophysistoxin 1 [PMID 28939011]; disodium selenite [PMID 18676679, 22401947]; dopamine [PMID 8131222]; dorsomorphin [PMID 27188386]; doxepin [PMID 15094841]; doxorubicin [PMID 14623254, 15205334, 15533597, 16579640, 29803840]; doxycycline [PMID 23769903]; econazole [PMID 23769903]; emodin [PMID 15313406]; enoxacin [PMID 23769903]; enzyme inhibitor [PMID 23301498]; equilin [PMID 23769903]; ergotamine [PMID 23769903]; eriodictyol [PMID 15041478]; erythrosin B [PMID 23769903]; etacrynic acid [PMID 9806904, 11455017, 14556662, 15911318, 15999103, 23769903]; ethylbenzene [PMID 18409811]; eugenol [PMID 8620581]; fenbendazole [PMID 23769903]; fenofibrate [PMID 23769903]; flufenamic acid [PMID 23769903]; flunarizine [PMID 23769903]; flurotyl [PMID 23769903].
GSTP1 is affected by flutamide [PMID 23769903]; folic acid [PMID 23769903]; formaldehyde [PMID 18045764]; fumaraldehyde [PMID 35750087]; galangin [PMID 15041478]; glutathione [PMID 13679171]; glycerol [PMID 36372912]; gramicidin S [PMID 23769903]; haloperidol [PMID 15946544]; hemin [PMID 15313425]; heptan-2-one [PMID 18409811]; hexachlorophene [PMID 23769903]; hydralazine [PMID 15862127]; hydrogen peroxide [PMID 12419474, 15056853, 15528046, 15533597, 15832819]; hydroxyzine [PMID 23769903]; hypericin; imipramine [PMID 15094841]; indirubin [PMID 15056799]; indole-3-methanol [PMID 32070777]; iodoquinol [PMID 23769903]; iron dichloride [PMID 35984750]; isomethyleugenol [PMID 8620581]; ivermectin [PMID 32959892]; kaempferol [PMID 15041478]; ketoconazole [PMID 24246759].
GSTP1 is affected by lansoprazole [PMID 23769903]; leflunomide [PMID 24136188, 28988120]; lipopolysaccharide [PMID 16023107, 24001438]; malathion [PMID 32069766]; mebendazole [PMID 23769903]; melphalan [PMID 23769903]; merbromin [PMID 23769903]; mercury dibromide [PMID 26272509, 27188386]; mercury dichloride [PMID 22401947]; methylene blue [PMID 23769903]; methylmercury chloride [PMID 17961207, 22401947, 23103053, 23458150, 28001369]; mitomycin C [PMID 23769903]; monocrotophos [PMID 21445290, 22733800]; nifedipine [PMID 23769903]; nitrendipine [PMID 23769903]; obeticholic acid [PMID 27939613]; ochratoxin A [PMID 12700408, 23358140, 32905824]; okadaic acid [PMID 28939011]; oltipraz [PMID 16950796]; oxaliplatin [PMID 16773204]; oxiconazole [PMID 23769903]; oxidopamine [PMID 25271104]; oxyphenbutazone [PMID 23769903]; paracetamol; pararosaniline free base [PMID 23769903].
GSTP1 is affected by parathion [PMID 17982697]; perfluorooctanoic acid [PMID 22425687]; phenethyl isothiocyanate [PMID 32070777]; phenobarbital [PMID 28541575]; phenolphthalein [PMID 23769903]; phenylbutazone [PMID 23769903]; phenylmercury acetate [PMID 26272509, 27188386]; phorbol 13-acetate 12-myristate [PMID 14623254, 15313406, 15533597]; phylloquinone [PMID 23769903]; platinum molecular entity [PMID 16814760]; plumbagin [PMID 20028456]; polyphenol [PMID 15465739, 21289251]; propane-1,2-diol [PMID 36372912]; pyrimethamine [PMID 11807801]; pyrimidifen [PMID 33512557]; quercetin [PMID 15041478, 19191009, 21256954, 22197970, 22334599]; quercitrin [PMID 25193878]; quinidine [PMID 11807801]; quinine [PMID 11807801]; retinoid [PMID 28886987]; rifampicin [PMID 22559005, 22733800]; rotenone [PMID 33512557]; sanguinarine [PMID 15313406, 23769903]; selenomethionine [PMID 18676679]; silicon dioxide [PMID 22627296, 25895662].
GSTP1 is affected by simvastatin [PMID 23769903]; sodium arsenite [PMID 11241755, 11455017, 12799770, 14971641, 16876216, 17451858 and 7 more]; sulconazole [PMID 23769903]; sulfamethoxazole; sulfaphenazole [PMID 24246759]; sulfinpyrazone [PMID 15999103]; sulforaphane [PMID 17937621]; sulfotep [PMID 18409811]; sulindac sulfide; sulindac sulfone; temephos [PMID 23769903]; temozolomide [PMID 31758290]; teniposide [PMID 23769903]; terbinafine [PMID 23769903]; tetracycline [PMID 11807801]; thiophenes [PMID 16140955]; thiostrepton [PMID 23769903]; titanium dioxide [PMID 21439344]; tolnaftate [PMID 23769903]; tranilast [PMID 23769903]; trichostatin A [PMID 17891453, 19294695, 19444856]; troglitazone [PMID 21639118]; valproic acid [PMID 15901671, 23179753, 24383497, 24935251, 26272509, 27188386 and 1 more]; vorinostat [PMID 17593366]; xanthohumol [PMID 23085367, 32070777].
GSTP1 is in a complex with G3BP1; GATA1; H3-4; NFE2L2.